Pathway: methylglyoxal degradation
Organism: Salmonella paratyphi A (strain AKU_12601)

Class: Secondary metabolite metabolism

Sub-pathway: (R)-lactate from methylglyoxal
Step 2 of 2: Hydroxyacylglutathione hydrolase, gene gloB (SSPA2339), UniProt B5BDW7, EC 3.1.2.6
  an S-(2-hydroxyacyl)glutathione + H2O = a 2-hydroxy carboxylate + glutathione + H(+) [RHEA:21864]
  Cofactors: Zn(2+)
  Evidence for the pathway: by sequence model
